MNXR156720: Exchange of AspLysHis

Reaction: Aspartyl-Lysyl-Histidine [side 1] = Aspartyl-Lysyl-Histidine [side 2]
Mass and charge balanced. Transport between compartments.
Compounds:
- Aspartyl-Lysyl-Histidine (MNXM744654; biggM:asplyshis), C16H26N6O6, charge 0, SMILES [NH3+]CCCC[C@H](NC(=O)[C@H]([NH3+])CC(=O)[O-])C(=O)N[C@H](CC1=CNC=N1)C(=O)[O-]

The same reaction in each source database:
- BiGG EX_asplyshis_e (Exchange of AspLysHis): Aspartyl-Lysyl-Histidine [model boundary] = Aspartyl-Lysyl-Histidine [extracellular]
